Pathway: biotin biosynthesis
Organism: Desulforamulus reducens (strain ATCC BAA-1160 / DSM 100696 / MI-1) (Desulfotomaculum reducens)

Class: Cofactor biosynthesis

Sub-pathway: biotin from 7,8-diaminononanoate
Step 2 of 2: Biotin synthase, gene bioB (Dred_0430), UniProt A4J1M3, EC 2.8.1.6
  (4R,5S)-dethiobiotin + (sulfur carrier)-SH + 2 reduced [2Fe-2S]-[ferredoxin] + 2 S-adenosyl-L-methionine = (sulfur carrier)-H + biotin + 2 5'-deoxyadenosine + 2 L-methionine + 2 oxidized [2Fe-2S]-[ferredoxin] [RHEA:22060]
  Cofactors: [4Fe-4S] cluster, [2Fe-2S] cluster
  Evidence for the pathway: by sequence model
